MASP1: innate immunity interactions
Curated in InnateDB. Organism: Homo sapiens.

Cleavage reaction involving C3 and MASP1 (cleavage; MASP1 as enzyme, C3 as enzyme target). protease assay, PMID 11527969
Cleavage reaction involving MASP1 and C2 (cleavage; MASP1 as enzyme, C2 as enzyme target). protease assay, PMID 11527969
Complex of 103 interactors (physical association). anti bait coimmunoprecipitation, peripheral blood, PMID 22278372
MASP1 interacts with FCN1 (physical association). coimmunoprecipitation, serum, PMID 16116205